A mathematical model

Component membrane
  values: V = -80.6475 millivolt, Cm = 1 microF per cm2, Vmyo = 2.2826e-06 microlitre, VJSR = 1.2e-09 microlitre, VNSR = 2.098e-07 microlitre, Vss = 3.0734e-08 microlitre, Acap = 1.541e-05 cm2, Ko = 5400 micromolar, Nao = 140000 micromolar, Cao = 1000 micromolar, Clo = 132000 micromolar, Cli = 30000 micromolar, R = 8.314 joule per mole kelvin, T = 294.55 kelvin, F = 96.485 coulomb per millimole, stim_start = 20 millisecond, stim_end = 500000 millisecond, stim_period = 2000 millisecond, stim_duration = 0.5 millisecond, stim_amplitude = -80 picoA per picoF
  i_stim = {stim_amplitude if time >= stim_start and time <= stim_end and time - stim_start - floor((time - stim_start) / stim_period) * stim_period <= stim_duration; otherwise 0}
  d(V)/dtime = -(i_CaL + i_CaT + i_pCa + i_NaCa + i_Cab + i_Na + i_Nab + i_NaK + i_Kto_f + i_K1 + i_Ks + i_Kur + i_Kss + i_Kr + i_ClCa + i_stim)
Component calcium_concentration
  values: Cai = 0.2049 micromolar, Cass = 0.1867 micromolar, CaJSR = 705.542 micromolar, CaNSR = 703.306 micromolar, CMDN_tot = 25 micromolar, CSQN_tot = 15000 micromolar, Km_CMDN = 0.238 micromolar, Km_CSQN = 800 micromolar
  d(Cai)/dtime = Bi * (J_leak + J_xfer - (J_up + J_trpn))
  d(Cass)/dtime = Bss * (J_rel * VJSR / Vss - (J_xfer * Vmyo / Vss + (i_CaL + i_Cab + i_pCa + i_CaT - 2 * i_CaT) * Acap * Cm / (2 * Vss * F)))
  d(CaJSR)/dtime = BJSR * (J_xfer - J_rel)
  d(CaNSR)/dtime = (J_up - J_leak) * Vmyo / VNSR - J_tr * VJSR / VNSR
  Bi = (1 + CMDN_tot * Km_CMDN / (Km_CMDN + Cai)^2)^(-1)
  Bss = (1 + CMDN_tot * Km_CMDN / (Km_CMDN + Cass)^2)^(-1)
  BJSR = (1 + CSQN_tot * Km_CSQN / (Km_CSQN + CaJSR)^2)^(-1)
Component calcium_fluxes
  values: k_plus_htrpn = 0.00237 per micromolar millisecond, k_minus_htrpn = 3.2e-05 per millisecond, k_plus_ltrpn = 0.0327 per micromolar millisecond, k_minus_ltrpn = 0.0196 per millisecond, P_RyR = 2.8603e-14, v1 = 0.45 per millisecond, tau_tr = 20 millisecond, v2 = 2.088e-05 per millisecond, tau_xfer = 8 millisecond, v3 = 0.09 micromolar per millisecond, Km_up = 0.5 micromolar
  J_rel = v1 * (P_O1 + P_O2) * (CaJSR - Cass) * P_RyR
  J_tr = (CaNSR - CaJSR) / tau_tr
  J_xfer = (Cass - Cai) / tau_xfer
  J_leak = v2 * (CaNSR - Cai)
  J_up = v3 * Cai^2 / (Km_up^2 + Cai^2)
  J_trpn = k_plus_htrpn * Cai * (HTRPN_tot - HTRPN_Ca) + k_plus_ltrpn * Cai * (LTRPN_tot - LTRPN_Ca) - (k_minus_htrpn * HTRPN_Ca + k_minus_ltrpn * LTRPN_Ca)
  d(P_RyR)/dtime = (-0.04) * P_RyR - 0.1 * i_CaL / i_CaL_max * exp((-(V - 5)^2) / 648)
Component calcium_buffering
  values: LTRPN_tot = 35 micromolar, HTRPN_tot = 70 micromolar, LTRPN_Ca = 8.922 micromolar, HTRPN_Ca = 66.0407 micromolar
  d(LTRPN_Ca)/dtime = k_plus_ltrpn * Cai * (LTRPN_tot - LTRPN_Ca) - k_minus_ltrpn * LTRPN_Ca
  d(HTRPN_Ca)/dtime = k_plus_htrpn * Cai * (HTRPN_tot - HTRPN_Ca) - k_minus_htrpn * HTRPN_Ca
Component ryanodine_receptors
  values: P_O1 = 0.0011, P_O2 = 2.9799e-08, P_C2 = 0.1003, k_plus_a = 0.00608 micromolar4 per millisecond, k_minus_a = 0.07125 per millisecond, k_plus_b = 0.00405 micromolar3 per millisecond, k_minus_b = 0.965 per millisecond, k_plus_c = 0.009 per millisecond, k_minus_c = 0.0008 per millisecond, m = 3, n = 4
  d(P_O1)/dtime = k_plus_a * Cass^n * P_C1 + k_minus_b * P_O2 + k_minus_c * P_C2 - (k_minus_a * P_O1 + k_plus_b * Cass^m * P_O1 + k_plus_c * P_O1)
  P_C1 = 1 - (P_C2 + P_O1 + P_O2)
  d(P_O2)/dtime = k_plus_b * Cass^m * P_O1 - k_minus_b * P_O2
  d(P_C2)/dtime = k_plus_c * P_O1 - k_minus_c * P_C2
Component L_type_calcium_current
  values: i_CaL_max = 7 picoA per picoF, E_CaL = 63 millivolt, g_CaL = 0.19019 milliS per microF, O = 4.4776e-12, C2 = 0.00016996, C3 = 1.1754e-08, C4 = 6.1239e-10, I1 = 1.545e-09, I2 = 6.4226e-08, I3 = 6.5201e-07, Kpcb = 0.0005 per millisecond, Kpc_max = 0.23324 per millisecond, Kpc_half = 20 micromolar
  i_CaL = g_CaL * O * (V - E_CaL)
  d(O)/dtime = alpha * C4 + Kpcb * I1 + 0.001 * (alpha * I2 - Kpcf * O) - (4 * beta * O + gamma * O)
  C1 = 1 - (O + C2 + C2 + C3 + C4 + I1 + I2 + I3)
  d(C2)/dtime = 4 * alpha * C1 + 2 * beta * C3 - (beta * C2 + 3 * alpha * C2)
  d(C3)/dtime = 3 * alpha * C2 + 3 * beta * C4 - (2 * beta * C3 + 2 * alpha * C3)
  d(C4)/dtime = 2 * alpha * C3 + 4 * beta * O + 0.01 * (4 * Kpcb * beta * I1 - alpha * gamma * C4) + 0.002 * (4 * beta * I2 - Kpcf * C4) + 4 * beta * Kpcb * I3 - (3 * beta * C4 + alpha * C4 + 1 * gamma * Kpcf * C4)
  d(I1)/dtime = gamma * O + 0.001 * (alpha * I3 - Kpcf * I1) + 0.01 * (alpha * gamma * C4 - 4 * beta * Kpcf * I1) - Kpcb * I1
  d(I2)/dtime = 0.001 * (Kpcf * O - alpha * I2) + Kpcb * I3 + 0.002 * (Kpcf * C4 - 4 * beta * I2) - gamma * I2
  d(I3)/dtime = 0.001 * (Kpcf * I1 - alpha * I3) + gamma * I2 + 1 * gamma * Kpcf * C4 - (4 * beta * Kpcb * I3 + Kpcb * I3)
  alpha = 0.4 * exp((V + 12) / 10) * (1 + 0.7 * exp((-(V + 40)^2) / 10) - 0.75 * exp((-(V + 20)^2) / 400)) / (1 + 0.12 * exp((V + 12) / 10))
  beta = 0.05 * exp((-(V + 12)) / 13)
  gamma = Kpc_max * Cass / (Kpc_half + Cass)
  Kpcf = 13 * (1 - exp((-(V + 14.5)^2) / 100))
Component T_type_calcium_current
  values: E_CaT = 50 millivolt, g_CaT = 0.055 milliS per microF
  i_CaT = g_CaT * b * g * (V - E_CaT)
Component T_type_calcium_current_b_gate
  values: b = 0.0047
  b_infinity = 1 / (1 + exp((-(V + 48)) / 6.1))
  tau_b = 0.1 + 5.4 / (1 + exp((V + 100) / 6.6))
  d(b)/dtime = (b_infinity - b) / tau_b
Component T_type_calcium_current_g_gate
  values: g = 0.902
  g_infinity = 1 / (1 + exp((V + 66) / 6.6))
  tau_g = 8 + 32 / (1 + exp((V + 65) / 5))
  d(g)/dtime = (g_infinity - g) / tau_g
Component calcium_pump_current
  values: i_pCa_max = 0.2 picoA per picoF, Km_pCa = 0.5 micromolar
  i_pCa = i_pCa_max * Cai^2 / (Km_pCa^2 + Cai^2)
Component sodium_calcium_exchange_current
  values: k_NaCa = 907.68 picoA per picoF, K_mNa = 87500 micromolar, K_mCa = 1380 micromolar, k_sat = 0.1, eta = 0.35
  i_NaCa = k_NaCa * 1 / (K_mNa^3 + Nao^3) * 1 / (K_mCa + Cao) * 1 / (1 + k_sat * exp((eta - 1) * V * F / (R * T))) * (exp(eta * V * F / (R * T)) * Nai^3 * Cao - exp((eta - 1) * V * F / (R * T)) * Nao^3 * Cai)
Component calcium_background_current
  values: g_Cab = 0.00025 milliS per microF
  i_Cab = g_Cab * (V - E_CaN)
  E_CaN = R * T / (2 * F) * ln(Cao / Cai)
Component sodium_concentration
  values: Nai = 21747 micromolar
  d(Nai)/dtime = (-(i_Na + i_Nab + 3 * i_NaK + 3 * i_NaCa)) * Acap * Cm / (Vmyo * F)
Component fast_sodium_current
  values: g_Na = 10 milliS per microF
  i_Na = g_Na * m^3 * h * j * (V - E_Na)
  E_Na = R * T / F * ln(Nao / Nai)
Component fast_sodium_current_m_gate
  values: m = 0.0032
  alpha_m = 0.32 * (V + 47.13) / (1 - exp((-0.1) * (V + 47.13)))
  beta_m = 0.08 * exp((-V) / 11)
  d(m)/dtime = alpha_m - (alpha_m + beta_m) * m
Component fast_sodium_current_h_gate
  values: h = 0.9606
  alpha_h = {0.135 * exp((80 + V) / (-6.8)) if V < -40; otherwise 0}
  beta_h = {3.56 * exp(0.079 * V) + 310000 * exp(0.35 * V) if V < -40; otherwise 1 / (0.13 * (1 + exp((V + 10.66) / (-11.1))))}
  d(h)/dtime = alpha_h - (alpha_h + beta_h) * h
Component fast_sodium_current_j_gate
  values: j = 0.9744
  alpha_j = {(-(127140 * exp(0.2444 * V) + 3.474e-05 * exp((-0.04391) * V))) * (V + 37.78) / (1 + exp(0.311 * (V + 79.23))) if V < -40; otherwise 0}
  beta_j = {0.1212 * exp((-0.01052) * V) / (1 + exp((-0.1378) * (V + 40.14))) if V < -40; otherwise 0.3 * exp((-2.535e-07) * V) / (1 + exp((-0.1) * (V + 32)))}
  d(j)/dtime = alpha_j - (alpha_j + beta_j) * j
Component sodium_background_current
  values: g_Nab = 0.0026 milliS per microF
  i_Nab = g_Nab * (V - E_Na)
Component potassium_concentration
  values: Ki = 136450 micromolar
  d(Ki)/dtime = (-(i_Kto_f + i_K1 + i_Ks + i_Kss + i_Kur + i_Kr - 2 * i_NaK)) * Acap * Cm / (Vmyo * F)
Component fast_transient_outward_potassium_current
  values: g_Kto_f = 0.1017 milliS per microF, ato_f = 0.0032, ito_f = 0.753
  i_Kto_f = g_Kto_f * ato_f^6.5 * ito_f * (V - E_K)
  E_K = R * T / F * ln(Ko / Ki)
  d(ato_f)/dtime = alpha_a * (1 - ato_f) - beta_a * ato_f
  d(ito_f)/dtime = (ito_f_infinity - ito_f) / tau_ito_f
  ito_f_infinity = alpha_i / (alpha_i + beta_i)
  tau_ito_f = 1 / (0.000152 * exp((-(V + 13.5)) / 7) / (0.067083 * exp((-(V + 33.5)) / 7) + 1) + 0.00095 * exp((V + 33.5) / 7) / (0.051335 * exp((V + 33.5) / 7) + 1))
  alpha_a = 0.18064 * exp(0.03577 * (V + 30))
  beta_a = 0.3956 * exp((-0.06237) * (V + 30))
  alpha_i = 0.000152 * exp((-(V - 3.81)) / 15.75) / (0.0067083 * exp((-(V + 132.05)) / 15.75) + 1)
  beta_i = 0.00095 * exp((V + 132.05) / 15.75) / (0.051335 * exp((V + 132.05) / 15.75) + 1)
Component ultra_rapidly_activating_delayed_rectifier_potassium_current
  values: g_Kur = 0.0048 milliS per microF, aur = 0.00052471, iur = 0.9866
  i_Kur = g_Kur * aur * iur * (V - E_K)
  d(aur)/dtime = (ass - aur) / tau_aur
  d(iur)/dtime = (iss - iur) / tau_iur
  ass = 1 / (1 + exp((-(V + 22.5)) / 7.7))
  tau_aur = 0.493 * exp((-0.0629) * V) + 2.058
  iss = 1 / (1 + exp((V + 45.2) / 5.7))
  tau_iur = 1200 - 170 / (1 + exp((V + 45.2) / 5.7))
Component non_inactivating_steady_state_potassium_current
  values: g_Kss = 0.015 milliS per microF, aKss = 0.85
  i_Kss = g_Kss * aKss * (V - E_K)
  d(aKss)/dtime = (ass - aKss) / tau_Kss
  tau_Kss = 39.3 * exp((-0.0862) * V) + 13.17
Component time_independent_potassium_current
  values: g_K1 = 0.235 milliS per microF
  i_K1 = g_K1 * Ko / (Ko + 210) * (V - E_K) / (1 + exp(0.0896 * (V - E_K)))
Component slow_delayed_rectifier_potassium_current
  values: g_Ks = 0.046 milliS per microF, nKs = 0.0026
  i_Ks = g_Ks * nKs^2 * (V - E_K)
  d(nKs)/dtime = alpha_n * (1 - nKs) - beta_n * nKs
  alpha_n = 4.81333e-06 * (V + 26.5) / (1 - exp((-0.128) * (V + 26.5)))
  beta_n = 9.53333e-05 * exp((-0.038) * (V + 26.5))
Component rapid_delayed_rectifier_potassium_current
  values: g_Kr = 0.1 milliS per microF, O_K = 0, OI_K = 0, CI_K = 0, IKr_kO1 = 0.0908 per millisecond, IKr_kO2 = 0.0234 per millivolt, IKr_kC1 = 0.0065 per millisecond, IKr_kC2 = 0.0327 per millivolt, IKr_kI1 = 0.0137 per millisecond, IKr_kI2 = 0.0382 per millivolt, IKr_kA1 = 6.89e-05 per millisecond, IKr_kA2 = 0.0418 per millivolt
  i_Kr = g_Kr * O_K * (V - E_K)
  C_K = 1 - (O_K + OI_K + CI_K)
  d(O_K)/dtime = IKr_kO * C_K + IKr_kA * OI_K - (IKr_kC * O_K + IKr_kI * O_K)
  d(OI_K)/dtime = IKr_kO * CI_K + IKr_kI * O_K - (IKr_kC * OI_K + IKr_kA * OI_K)
  d(CI_K)/dtime = IKr_kC * OI_K + IKr_kI * C_K - (IKr_kO * CI_K + IKr_kA * CI_K)
  IKr_kO = IKr_kO1 * exp(IKr_kO2 * V)
  IKr_kC = IKr_kC1 * exp((-IKr_kC2) * V)
  IKr_kI = IKr_kI1 * exp(IKr_kI2 * V)
  IKr_kA = IKr_kA1 * exp((-IKr_kA2) * V)
Component sodium_potassium_pump_current
  values: i_NaK_max = 0.88 picoA per picoF, Km_Nai = 21000 micromolar, Km_Ko = 1500 micromolar
  i_NaK = i_NaK_max * f_NaK * 1 / (1 + (Km_Nai / Nai)^1.5) * Ko / (Ko + Km_Ko)
  f_NaK = 1 / (1 + 0.1245 * exp((-0.1) * V * F / (R * T)) + 0.0365 * sigma * exp((-V) * F / (R * T)))
  sigma = 1 / 7 * (exp(Nao / 67300) - 1)
Component calcium_activated_chloride_current
  values: P_ClCa = 2.74e-07 cm per second, Km_Cl = 4 micromolar, n_ClCa = 3
  f_ClCa = (Cass / (Km_Cl + Cass))^n_ClCa
  i_ClCa = 1 * P_ClCa * f_ClCa * V * F^2 / (R * T) * (Clo * exp(V * F / (R * T)) - Cli) / (exp(V * F / (R * T)) - 1)

This is Mathematical model of the neonatal mouse ventricular action potential (CellML model, repository pints-team/pints).

Publication: PMID 18408122

This CellML model is known to run in OpenCell and COR to recreate the published results. The units have been checked and are consistent.
ABSTRACT: Therapies for heart disease are based largely on our understanding of the adult myocardium. The dramatic differences in action potential (AP) shape between neonatal and adult cardiac myocytes, however, indicate that a different set of molecular interactions in neonatal myocytes necessitates different treatment for newborns. Computational modeling is useful for synthesizing data to determine how interactions between components lead to systems-level behavior, but this technique has not been used extensively to study neonatal heart cell function. We created a mathematical model of the neonatal (day 1) mouse myocyte by modifying, on the basis of experimental data, the densities and/or formulations of ion transport mechanisms in an adult cell model. The new model reproduces the characteristic AP shape of neonatal cells, with a brief plateau phase and longer duration than the adult (action potential duration at 80% repolarization = 60.1 vs. 12.6 ms). The simulation results are consistent with experimental data, including 1) decreased density and altered inactivation of transient outward K+ currents, 2) increased delayed rectifier K+ currents, 3) Ca2+ entry through T-type as well as L-type Ca2+ channels, 4) increased Ca2+ influx through Na+/Ca2+ exchange, and 5) Ca2+ transients resulting from transmembrane Ca2+ entry rather than release from the sarcoplasmic reticulum (SR). Simulations performed with the model generated novel predictions, including increased SR Ca2+ leak and elevated intracellular Na+ concentration in neonatal compared with adult myocytes. This new model can therefore be used for testing hypotheses and obtaining a better quantitative understanding of differences between neonatal and adult physiology.
The original paper reference is cited below:
Mathematical model of the neonatal mouse ventricular action potential, Linda J. Wang and Eric A. Sobie, 2008,American Journal of Physiology: Heart and Circulatory Physiology, 294, H2565-H2575. PubMed ID: 18408122